# Homoserine dehydrogenase (HOM6, UniProt P31116)

Organism: Saccharomyces cerevisiae S288C
EC: 1.1.1.3

## Reactions catalysed
NADPH + L-Aspartate-semialdehyde + Hydrogen Ion => L-Homoserine + NADP